Organism: Streptococcus pyogenes M1 GAS
Source: RegPrecise 3
Regulator type: RNA regulatory element
Size: 1 genes in 1 operons
Method: comparative genomics reconstruction; positions are relative to the first gene's start codon

Regulated operons:
Operon rplS
  Element: GGCTAATCCGCTAAG... at -51 (score 26.4)
  rplS (SPy0724): LSU ribosomal protein L19p

Regulon: L19_leader regulon
Biological process: Ribosome biogenesis
Regulator family: RF00556
Regulog: L19_leader - Streptococcaceae
